ModelSEED biochemistry: EC 1.13.99

16 reactions.

rxn00091 | rxn00091 | H2O + O2 + 2 S => Sulfite + H2S | EC 1.13.99.-; not balanced as written (CI:-2)
rxn03718 | rxn03718 | O2 + 2 2,4,5-Trichlorophenoxyacetic acid => 2 Glyoxalate + 2 2,4,5-Trichlorophenol | EC 1.13.99.-
rxn23635 | 2-[4,5,7,10-tetrahydroxy-3-(3-oxobutanoyl)anthracen-2-yl]acetate monooxygenase | O2 + CPD-14356 <=> H2O + CPD-14357 | EC 1.13.99.-; MetaCyc RXN-13386
rxn40665 | unnamed reaction | O2 + Tryptophol + Donor-H2 <=> H2O + Acceptor + indole-3-glycol | EC 1.13.99.-; MetaCyc RXN-5423; not balanced as written (CPDFORMERROR)
rxn00880 | myo-Inositol:oxygen oxidoreductase | O2 + L-Inositol => H2O + H+ + Glucuronate | EC 1.13.99.1; KEGG R01184; MetaCyc MYO-INOSITOL-OXYGENASE-RXN; Rhea 23696, 23697, 23698, 23699; also called Myo-inositol oxygenase
rxn15151 | myo-Inositol:oxygen oxidoreductase | O2 + L-Inositol => H2O + H+ + beta-D-Glucuronic acid | EC 1.13.99.1; KEGG R01184; MetaCyc MYO-INOSITOL-OXYGENASE-RXN; also called MOO; inositol oxygenase; meso-inositol oxygenase; myo-inositol oxygenase
rxn20221 | inositol oxygenase | O2 + L-Inositol => H2O + H+ + GLUCURONATE | EC 1.13.99.1; MetaCyc MYO-INOSITOL-OXYGENASE-RXN; also called MOO; meso-inositol oxygenase; myo-inositol oxygenase; myo-inositol:oxygen oxidoreductase
rxn33148 | Myo-inositol oxygenase | O2 + L-Inositol => H2O + H+ + Glucuronate | EC 1.13.99.1; KEGG R01184; MetaCyc MYO-INOSITOL-OXYGENASE-RXN; Rhea 23696, 23697, 23698, 23699; also called myo-Inositol:oxygen oxidoreductase; obsolete duplicate of rxn00880, rxn33155
rxn33155 | Myo-inositol oxygenase | O2 + L-Inositol => H2O + H+ + Glucuronate | EC 1.13.99.1; KEGG R01184; MetaCyc MYO-INOSITOL-OXYGENASE-RXN; Rhea 23696, 23697, 23698, 23699; also called myo-Inositol:oxygen oxidoreductase; obsolete duplicate of rxn00880, rxn33148
rxn00480 | L-Tryptophan:oxygen 2'-oxidoreductase (side-chain-cleaving) | O2 + L-Tryptophan + H+ => CO2 + NH3 + 3-Indoleglycolaldehyde | EC 1.13.99.3; KEGG R00681; MetaCyc TRYPTOPHAN-2-DIOXYGENASE-RXN; Rhea 22620, 22621, 22622, 22623; also called TSO; TSO I; TSO II; indole-3-alkane alpha-hydroxylase
rxn24070 | RXN-5402.c | O2 + L-Tryptophan + 3 H+ => H2O + CO2 + NH3 + Indoleacetaldehyde | EC 1.13.99.3; MetaCyc RXN-5402; not balanced as written (CI:-2)
rxn24072 | RXN-5421.c | O2 + 2 H+ + Indoleacetate => H2O + indole-3-glycolate | EC 1.13.99.3; MetaCyc RXN-5421; not balanced as written (CI:-2)
rxn24073 | RXN-5422.c | O2 + 2 H+ + Indoleacetaldehyde => H2O + 3-Indoleglycolaldehyde | EC 1.13.99.3; MetaCyc RXN-5422; not balanced as written (CI:-2)
rxn24074 | RXN-5423.c | O2 + 2 H+ + Tryptophol => H2O + indole-3-glycol | EC 1.13.99.3; MetaCyc RXN-5423; not balanced as written (CI:-2)
rxn24076 | RXN-5441.c | indole-3-glycolate => 2 H+ + indole-3-glyoxylate | EC 1.13.99.3; dG'0 -7.1 +/- 0.5 kcal/mol (eQuilibrator); MetaCyc RXN-5441; not balanced as written (CI:2)
rxn24078 | RXN-5443.c | indole-3-glycol => 2 H+ + indole-3-ketol | EC 1.13.99.3; dG'0 -7.1 +/- 0.5 kcal/mol (eQuilibrator); MetaCyc RXN-5443; not balanced as written (CI:2)